Starch and Sucrose Metabolism in Shewanella oneidensis MR-1
Subsystem of OptFlux repository model iSO783, a genome-scale metabolic model of Shewanella oneidensis MR-1. It holds 1 reaction and 1 gene.

1. UDP glucuronate 4 epimerase, EC 5.1.3.6
   UDP D glucuronate ⇌ UDPgalacturonate  (cytosol)
   Genes: SO4686